lipid X (P. putida) (cpd46834) in ModelSEED biochemistry

formula C28H52NO12P, charge -2, mass 625.692; SMILES CCCCCCCCC[C@@H](O)CC(=O)N[C@H]1[C@@H](OP(=O)([O-])[O-])O[C@H](CO)[C@@H](O)[C@@H]1OC(=O)C[C@H](O)CCCCCCC; InChIKey LOBPOQGOQGYAHI-DPFHVQFFSA-L

Synonyms: 2-(3-hydroxydodecanoyl)-3-(3-hydroxydecanoyl)-alpha-D-glucosaminyl 1-phosphate

MetaCyc CPD-22404

Formed in:
- H2O + UDP-2-N-[(3R)-3-hydroxydodecanoyl]-3-O-[(3R)-3-hydroxydecanoyl]-alpha-D-glucosamine => 2 H+ + UMP + lipid X (P. putida) (rxn59917)
Consumed in:
- UDP-2-N-[(3R)-3-hydroxydodecanoyl]-3-O-[(3R)-3-hydroxydecanoyl]-alpha-D-glucosamine + lipid X (P. putida) <=> UDP + H+ + lipid A disaccharide (P. putida) (rxn58951)